Glycolysis in Bacillus cereus (strain AH820)

Class: Carbohydrate degradation

Sub-pathway: D-glyceraldehyde 3-phosphate and glycerone phosphate from D-glucose
Step 2 of 4: Glucose-6-phosphate isomerase, gene pgi (BCAH820_5009), UniProt B7JDF6, EC 5.3.1.9
  alpha-D-glucose 6-phosphate = beta-D-fructose 6-phosphate [RHEA:11816]
  Location: Cytoplasm
  Evidence for the pathway: by sequence model
Step 3 of 4: ATP-dependent 6-phosphofructokinase, gene pfkA (BCAH820_4714), UniProt B7JRX2, EC 2.7.1.11
  beta-D-fructose 6-phosphate + ATP = beta-D-fructose 1,6-bisphosphate + ADP + H(+) [RHEA:16109]
  Cofactors: Mg(2+)
  Regulation: Allosterically activated by ADP and other diphosphonucleosides, and allosterically inhibited by phosphoenolpyruvate.
  Location: Cytoplasm
  Function: Catalyzes the phosphorylation of D-fructose 6-phosphate to fructose 1,6-bisphosphate by ATP, the first committing step of glycolysis.
  Evidence for the pathway: by sequence model

Sub-pathway: D-glyceraldehyde 3-phosphate from glycerone phosphate
Step 1 of 1: Triosephosphate isomerase, gene tpiA (BCAH820_5222), UniProt B7JFG5, EC 5.3.1.1
  D-glyceraldehyde 3-phosphate = dihydroxyacetone phosphate [RHEA:18585]
  Location: Cytoplasm
  Evidence for the pathway: by sequence model

Sub-pathway: pyruvate from D-glyceraldehyde 3-phosphate
Step 2 of 5: Phosphoglycerate kinase, gene pgk (BCAH820_5223), UniProt B7JFG6, EC 2.7.2.3
  (2R)-3-phosphoglycerate + ATP = (2R)-3-phospho-glyceroyl phosphate + ADP [RHEA:14801]
  Location: Cytoplasm
  Evidence for the pathway: by sequence model
Step 3 of 5: 2,3-bisphosphoglycerate-dependent phosphoglycerate mutase, gene gpmA (BCAH820_2509), UniProt B7JPK2, EC 5.4.2.11
  (2R)-2-phosphoglycerate = (2R)-3-phosphoglycerate [RHEA:15901]
  Function: Catalyzes the interconversion of 2-phosphoglycerate and 3-phosphoglycerate.
  Evidence for the pathway: by sequence model
Step 4 of 5: Enolase, gene eno (BCAH820_5220), UniProt B7JFG3, EC 4.2.1.11
  (2R)-2-phosphoglycerate = phosphoenolpyruvate + H2O [RHEA:10164]
  Cofactors: Mg(2+)
  Location: Cytoplasm. Secreted. Cell surface
  Evidence for the pathway: by sequence model
